Automatic matches of the figure's words to Homo sapiens gene names (unchecked): BAX, HTRA2, XIAP
Automatic matches of the figure's words to Mus musculus gene names (unchecked): Bax, Htra2, Xiap

Caption: (Tilianin pretreatment significantly activated PI3K/Akt pathway and inhibited release of Smac/Diablo and HrtA2/Omi from mitochondria, XIAP degradation and caspase activation).
Paper: Cardioprotection of tilianin ameliorates myocardial ischemia-reperfusion injury: Role of the apoptotic signaling pathway. Cheng Zeng, et al. PLoS One. 2018;13(3):e0193845. PMC5851616, F9
Pathway figure: Tilianin improved myocardial apoptosis
